RHEA:84347: L-cysteine(out) + L-alanine(in) + Na(+)(out) = L-cysteine(in) + L-alanine(out) + Na(+)(in)

Participants:
- L-cysteine [L-cysteine zwitterion] (outside): CHEBI:35235; formula C3H7NO2S, charge 0; SMILES [NH3+][C@@H](CS)C(=O)[O-]
- L-alanine [L-alanine zwitterion] (inside): CHEBI:57972; formula C3H7NO2, charge 0; SMILES C[C@H]([NH3+])C(=O)[O-]
- Na(+) [sodium(1+)] (outside): CHEBI:29101; formula Na, charge 1; SMILES [Na+]
- L-cysteine [L-cysteine zwitterion] (inside): CHEBI:35235; formula C3H7NO2S, charge 0; SMILES [NH3+][C@@H](CS)C(=O)[O-]
- L-alanine [L-alanine zwitterion] (outside): CHEBI:57972; formula C3H7NO2, charge 0; SMILES C[C@H]([NH3+])C(=O)[O-]
- Na(+) [sodium(1+)] (inside): CHEBI:29101; formula Na, charge 1; SMILES [Na+]
Reaction SMILES (left to right): [NH3+][C@@H](CS)C(=O)[O-].C[C@H]([NH3+])C(=O)[O-].[Na+]>>[NH3+][C@@H](CS)C(=O)[O-].C[C@H]([NH3+])C(=O)[O-].[Na+]
Status: approved, transport across a membrane, chemically balanced.

Enzymes curated in Swiss-Prot (3 proteins, 3 organisms):
- Homo sapiens (Human): SLC1A4, Neutral amino acid transporter A (P43007; experimental; PMID:8910405)
- Bos taurus (Bovine): SLC1A4, Neutral amino acid transporter A (A2VDL4; by similarity)
- Mus musculus (Mouse): Slc1a4, Neutral amino acid transporter A (O35874; by similarity)

Literature: PMID:8910405
